Reaction: GDP-6-deoxy-alpha-D-altrose + sordaricin = GDP + H(+) + 4'-O-demethylsordarin
Mass and charge balanced.

The same reaction in each source database:
- MetaCyc: GDP-6-deoxy-alpha-D-altrose + sordaricin => 4'-O-demethylsordarin + GDP + H+
- ModelSEED: sordaricin + GDP-6-deoxy-alpha-D-altrose = GDP + 4'-O-demethylsordarin

Names: sordaricin 6-deoxyaltrosyltransferase
EC numbers: 2.4.1.353 (sordaricin 6-deoxyaltrosyltransferase)
Source identifiers: MetaCyc RXN-18996, ModelSEED rxn44523
MetaNetX MNXR164145
